Curated chemical-gene interactions, Comparative Toxicogenomics Database
Organism: Cricetinae gen. sp.

Interactions in context:
- the compound binds to and results in decreased activity of TBXA2R protein (PMID 10846009)

Compound: SQ 29548 (MeSH C045749)
